IKBKB: pathway-derived functional interactions
Reactome functional interaction network. Organism: Homo sapiens.

IKBKB acts on [activation, catalysis, same reaction] NFKB1, RELA.
IKBKB acts on [activation, catalysis] NFKBIA, NFKBIB.
IKBKB acts on [activation] FOXO3, TP63.
IKBKB acts on [catalysis] IRF5, MAP3K8, NFKB2, NFKBIE, REL, SLC15A4, SNAP23, TASL, TNIP2.
IKBKB acts on and is acted on by [activation, catalysis] NOD1, NOD2, RIPK2.
IKBKB acts on and is inhibited (-) by [catalysis, inhibition, same complex] CYLD.
IKBKB inhibits (-) [inhibition, shared input] RPS27A, UBA52, UBB, UBC.
IKBKB inhibits (-) and is acted on by [activation, catalysis, inhibition, same complex, shared input] MAP3K7.
IKBKB inhibits (-) and is acted on by [activation, catalysis, inhibition] TAB1, TAB2.
IKBKB inhibits (-) and is acted on by [catalysis, inhibition] ALPK1, TAB3, TIFA.
IKBKB is acted on by [activation, catalysis, inhibition, same complex, shared input] IRAK1, TRAF6.
IKBKB is acted on by [activation, catalysis, inhibition, shared input] UBE2N, UBE2V1.
IKBKB is acted on by [activation, catalysis, inhibition] IRAK2.
IKBKB is acted on by [activation, catalysis, same complex, shared input] BCL10, CARD11, MALT1.
IKBKB is acted on by [activation, catalysis] MAP3K1, PDPK1, PRKCB, PRKCQ.
IKBKB is acted on by [activation, same complex, same reaction, shared input] CHUK, PRKCA.
IKBKB is acted on by [activation, same complex, shared input] CASP8, CD14, FADD, LY96, NGFR, SQSTM1, TICAM1, TLR3, TLR4.
IKBKB is acted on by [activation] AKT1, BTK, CD36, FAS, FASLG, FGA, FGB, FGG, FLNA, HMGB1, IRAK4, MAP3K3, MAP4K4, MYD88, PRKCE, PRKCI, PRKCZ, RIPK3, S100A1, S100A8, S100A9, TIRAP, TLR1, TLR2, TLR6, TNFRSF10A, TNFRSF10B, TNFSF10, USP14, ZBP1.
IKBKB is acted on by [catalysis, same complex, same reaction, shared input] IKBKG.
IKBKB is acted on by [catalysis, same complex, shared input] IFIH1, MAVS, RIGI, RNF135, TRIM25, TRIM4.
IKBKB is acted on by [catalysis, same reaction] PTK2.
IKBKB is acted on by [catalysis] PRKCD.
IKBKB is functionally linked, without direction, to [activation, catalysis, inhibition, same complex, shared input] TRAF2.
IKBKB is functionally linked, without direction, to [activation, inhibition, same complex, shared input] BIRC2, BIRC3, NGF, RBCK1, RIPK1, RNF31, SHARPIN, TNF, TNFRSF1A, TRADD.
IKBKB is functionally linked, without direction, to [same complex, same reaction, shared input] ERC1, USP18.
IKBKB is functionally linked, without direction, to [same complex, shared input] CASP10, CSF2, CSF2RA, CSF2RB, EIF2AK2, IKBIP, LRRC14, NLRX1, TICAM2, TSC1, TSC2.
IKBKB is functionally linked, without direction, to [same reaction] GNA11, GNAQ, MAPK3.
IKBKB is inhibited by (-) [inhibition, same complex, shared input] FKBP5, NLRC5, RACK1.
IKBKB is inhibited by (-) [inhibition, same complex] SPATA2.
IKBKB is inhibited by (-) [inhibition, shared input] TNFAIP3.
IKBKB is inhibited by (-) [inhibition] HEL-S-96, IFI44, IFI44L, NKIRAS1, NKIRAS2, NTRK1, OPTN.